MNXR102244: 2-oxoglutarate decarboxylase

Reaction: 2-oxoglutarate (MNXM1368744) + thiamine diphosphate (MNXM256) = CO2 (MNXM13) + Succinate semialdehyde-thiamin diphosphate anion (MNXM92663)
Not balanced or not checked.
Compounds:
- 2-oxoglutarate (MNXM1368744; chebi:16810), C5H4O5, charge -2, SMILES O=C([O-])CCC(=O)C(=O)[O-]
- thiamine diphosphate (MNXM256; chebi:58937), C12H16N4O7P2S, charge -2, SMILES CC1=NC(N)=C(C[N+]2=CSC(CCOP(=O)([O-])OP(=O)([O-])[O-])=C2C)C=N1
- CO2 (MNXM13; chebi:16526), CO2, charge 0, SMILES O=C=O
- Succinate semialdehyde-thiamin diphosphate anion (MNXM92663; biggM:ssaltpp)
EC numbers: 4.1.1.71 (2-oxoglutarate decarboxylase)

The same reaction in each source database:
- BiGG OXGDC2 (2-oxoglutarate decarboxylase): CO2 CO2 + Succinate semialdehyde-thiamin diphosphate anion = 2-Oxoglutarate + H+ + Thiamine diphosphate
- ModelSEED rxn00442 (alpha-ketoglutarate decarboxylase; 2-OXOGLUT-DECARBOX-RXN.c; 2-oxoglutarate decarboxylase; 2-oxoglutaratedecarboxylase): 2-Oxoglutarate + TPP + H+ = CO2 + Succinatesemialdehyde-thiamindiphosphateanion
